choline degradation II

Source: MetaCyc pathway diagram

Identifier: PWY-3721

Processes:
1. O2 + choline => betaine aldehyde + hydrogen peroxide
   catalysed by: choline oxidase; CodA
2. O2 + betaine aldehyde + H2O => glycine betaine + hydrogen peroxide + H+
   catalysed by: choline oxidase; CodA
